Regulon: Phr regulon
Species: Methanobrevibacter ruminantium M1
Database: RegPrecise 3
Biological process: Heat shock response
Regulator family: ArsR
Regulator locus tag: mru_2037
Regulog: Phr - Methanobacteriales
Regulator type: Transcription factor
Regulation mode: repressor
Size: 3 genes in 2 operons
Method: comparative genomics reconstruction; positions are relative to the first gene's start codon

Regulated operons:
- grpE-dnaK. Sites: TAAAATTACTTTTTGTAAGAAAA at -448 (score 5.4); TTATATAACATTTTGTTACTAAA at -414 (score 6.4). Genes: grpE (mru_2038): Heat shock protein GrpE; dnaK (mru_2039): Chaperone protein DnaK.
- phr. Sites: TTTAGTAACAAAATGTTATATAA at -238 (score 6.4); TTTAGTAACAAAAAGTTAATATA at -149 (score 5.8). Genes: phr (mru_2037): Heat shock response regulator Phr, ArsR family.
